The metabolic conversions in the studied anaerobic granules
A Model for Bioaugmented Anaerobic Granulation. Anna Doloman, et al. Front Microbiol. 2020;11:566826. PMC7575707, Figure 1

Schematic of the metabolic conversions in the studied anaerobic granules. (A) A pathway to convert cellobiose to the methane and hydrogen; (B) a pathway to convert oleate to methane.
